Relations of Homo sapiens ZMPSTE24 in Comparative Toxicogenomics Database, through Pathway Commons
Pathway Commons computed the links between genes from records about chemicals. Many just mean that two genes share a chemical or a treatment in the cited papers.

ZMPSTE24 is affected by Arsenic Trioxide [PMID 20458559]; Bisphenol B [PMID 34186270]; CGP 52608 [PMID 28238834]; Gold [PMID 25523186]; acrylamide [PMID 32763439]; aflatoxin B1 [PMID 27153756]; atrazine [PMID 22378314]; bisphenol A [PMID 34186270]; cadmium atom [PMID 35301059, 37325564]; copper(II) sulfate [PMID 19549813]; cyclosporin A [PMID 25562108]; dicrotophos [PMID 28302478]; dioxygen [PMID 24236059]; hydralazine [PMID 17183730]; hydrogen peroxide [PMID 20044591]; ivermectin [PMID 32959892]; lead(0) [PMID 28903495]; lopinavir [PMID 18230615]; ozone [PMID 35430440]; piroxicam [PMID 21858171]; quercetin [PMID 21632981]; ribonucleotide; ritonavir [PMID 18230615]; valproic acid [PMID 17183730, 23179753, 25979313].
ZMPSTE24 is in a complex with RORA.